1 reaction in ModelSEED biochemistry, ordered through shared intermediates.

1. NADH + O2 + H+ + EDS => H2O + NAD + Sulfite + Sulfoacetaldehyde
  RXN-9734.c, rxn25794

These steps belong to the MetaCyc pathway ethanedisulfonate degradation.
Classes: Sulfur Compound Metabolism; Inorganic Nutrient Metabolism; Degradation/Utilization/Assimilation